Azelaic acid (cpd05177) in ModelSEED biochemistry

formula C9H14O4, charge -2, mass 186.0; SMILES O=C([O-])CCCCCCCC(=O)[O-]; InChIKey BDJRBEYXGGNYIS-UHFFFAOYSA-L

Synonyms: 1,7-Heptanedicarboxylic acid; 1,8-nonanedioic acid; 8-carboxylatooctanoate; 9-oxido-9-oxononanoate; Nonanedioic acid; azelaate; azelate; nonanedioate(2-)

KEGG C08261; MetaCyc CPD0-1265; ChEBI 78208

Formed in:
- H2O + 1-hexadecanoyl-2-nonadioyl-sn-glycero-3-phosphocholine => H+ + 1-Palmitoylglycerophosphocholine + Azelaic acid (rxn51383)
- H2O + 1-O-hexadecyl-2-nonadioyl-sn-glycero-3-phosphocholine => H+ + Azelaic acid + 1-O-hexadecyl-sn-glycero-3-phosphocholine (rxn53721)